PCDHGC4 (Homo sapiens): relations recorded in Comparative Toxicogenomics Database
This database curates links between chemicals and genes. Its gene-to-gene pairs are inferred by rule, often only because both genes are linked to the same chemical, so the cited papers may not show a direct effect.

PCDHGC4 has its expression controlled by TGFB1 [PMID 30165855].
PCDHGC4 is affected by (+)-catechin [PMID 24763279]; 17beta-estradiol [PMID 30165855]; acrylamide [PMID 32763439]; amosite asbestos [PMID 29626692]; arsenite(3-) [PMID 23974009]; crocidolite asbestos [PMID 29626692]; ethylparaben [PMID 37690743]; sunitinib [PMID 31533062]; valproic acid [PMID 29154799].